methylglyoxal + NAD(+) + H2O = pyruvate + NADH + 2 H(+)
Rhea reaction RHEA:52004

Left side:
- methylglyoxal: CHEBI:17158; formula C3H4O2, charge 0; SMILES CC(=O)C=O
- NAD(+) [NAD(1−)]: CHEBI:57540; formula C21H26N7O14P2, charge -1; SMILES NC(=O)c1ccc[n+]([C@@H]2O[C@H](COP(=O)([O-])OP(=O)([O-])OC[C@H]3O[C@@H](n4cnc5c(N)ncnc54)[C@H](O)[C@@H]3O)[C@@H](O)[C@H]2O)c1
- H2O [water]: CHEBI:15377; formula H2O, charge 0; SMILES O
Right side:
- pyruvate: CHEBI:15361; formula C3H3O3, charge -1; SMILES CC(=O)C(=O)[O-]
- NADH [NADH(2−)]: CHEBI:57945; formula C21H27N7O14P2, charge -2; SMILES NC(=O)C1=CN([C@@H]2O[C@H](COP(=O)([O-])OP(=O)([O-])OC[C@H]3O[C@@H](n4cnc5c(N)ncnc54)[C@H](O)[C@@H]3O)[C@@H](O)[C@H]2O)C=CC1
- 2 x H(+) [hydron]: CHEBI:15378; formula H, charge 1; SMILES [H+]
Reaction SMILES (left to right): [H]C(=O)C(C)=O.NC(=O)C1=CC=C[N+]([C@@H]2O[C@H](COP(=O)([O-])OP(=O)([O-])OC[C@H]3O[C@@H](N4C=NC5=C4N=CN=C5N)[C@H](O)[C@@H]3O)[C@@H](O)[C@H]2O)=C1.[H]O[H]>>CC(=O)C(=O)[O-].NC(=O)C1=CN([C@@H]2O[C@H](COP(=O)([O-])OP(=O)([O-])OC[C@H]3O[C@@H](N4C=NC5=C4N=CN=C5N)[C@H](O)[C@@H]3O)[C@@H](O)[C@H]2O)C=CC1.[H+].[H+]
Status: approved, chemically balanced.
Gene Ontology function: GO:0047551 2-oxoaldehyde dehydrogenase (NAD+) activity
Cross-references: MetaCyc METHYL-GLYOXAL-DEHYDROG-RXN; KEGG R00203
Specific form of: 2-oxoaldehyde + NAD(+) + H2O = a 2-oxocarboxylate + NADH + 2 H(+) (RHEA:22276)

Literature: PMID:24607541, PMID:4383524, PMID:7107625, PMID:7107626
